Reaction: (25R)-5beta-cholestane-3alpha,7alpha,26-triol + NADP(+) + H2O = H(+) + 5beta-cholestane-3alpha,7alpha-diol + O2 + NADPH
Mass and charge balanced.

The same reaction in each source database:
- BiGG: H2O H2O + Nicotinamide adenine dinucleotide phosphate + 3alpha,7alpha,26-Trihydroxy-5beta-cholestane = H+ + Nicotinamide adenine dinucleotide phosphate - reduced + O2 O2 + 3alpha,7alpha-Dihydroxy-5beta-cholestane
- SABIO-RK: H+ + NADPH + O2 + 3alpha,7alpha-Dihydroxy-5beta-cholestane = H2O + NADP+ + 3alpha,7alpha,26-Trihydroxy-5beta-cholestane
- ModelSEED: NADPH + O2 + H+ + 5beta-Cholestane-3alpha,7alpha-diol = H2O + NADP + 5beta-Cholestane-3alpha,7alpha,26-triol
- ModelSEED: NADPH + O2 + H+ + 5beta-Cholestane-3alpha,7alpha-diol = H2O + NADP + (25R)-5beta-cholestane-3alpha,7alpha,26-triol
- VMH: O2 + h + Nicotinamide adenine dinucleotide phosphate - reduced + 5beta-cholestane-3alpha,7alpha-diol => Water + Nicotinamide adenine dinucleotide phosphate + 5beta-cholestane-3alpha,7alpha,26-triol

Names: Cholestanetriol 26-Monooxygenase; 5-beta-cytochrome P450, family 27, subfamily A, polypeptide 1; 5beta-cholestane-3alpha,7alpha-diol,NADPH:oxygen oxidoreductase (26-hydroxylating); (26-hydroxylating); 5beta-cholestane-3alpha,7alpha-diol,NADPH:oxygen oxidoreductase; R04806; RXN-9842.c; cholestanetriol 26-monooxygenase
EC numbers: 1.14.13.15 (Transferred entry: 1.14.15.15); 1.14.15.15 (cholestanetriol 26-monooxygenase)
Source identifiers: BiGG HMR_1681, BiGG P45027A14m, SABIO-RK 4457, ModelSEED rxn03283, ModelSEED rxn25880, VMH HMR_1681, VMH P45027A14m
MetaNetX MNXR145853
